vcam1b (ZFIN:ZDB-GENE-070209-238)
GO-CAM causal activity model. Organism: Danio rerio.

Annotated activities:
- vcam1b acts causally upstream of or within lymphangiogenesis [PMID 25745057]
- vcam1b has no recorded molecular function [GO_REF:0000015]